MNXR115832: dicarboxylate-CoA ligase

Reaction: diphosphate (MNXM11) + AMP (MNXM728294) + omega-dicarboxyl-CoA (MNXM732247) = ATP (MNXM3) + CoA (MNXM727276) + a dicarboxylate (MNXM735802)
Not balanced or not checked.
Compounds:
- diphosphate (MNXM11; chebi:33019), HO7P2, charge -3, SMILES [H]OP(=O)([O-])OP(=O)([O-])[O-]
- AMP (MNXM728294; chebi:456215), C10H12N5O7P, charge -2, SMILES NC1=NC=NC2=C1N=CN2[C@@H]1O[C@H](COP(=O)([O-])[O-])[C@@H](O)[C@H]1O
- omega-dicarboxyl-CoA (MNXM732247; chebi:133241), C23H31N7O19P3S*, charge -5, SMILES CC(C)(COP(=O)([O-])OP(=O)([O-])OC[C@H]1O[C@@H](N2C=NC3=C2N=CN=C3N)[C@H](O)[C@@H]1OP(=O)([O-])[O-])[C@@H](O)C(=O)NCCC(=O)NCCSC(=O)[*]C(=O)[O-]
- ATP (MNXM3; chebi:30616), C10H12N5O13P3, charge -4, SMILES NC1=NC=NC2=C1N=CN2[C@@H]1O[C@H](COP(=O)([O-])OP(=O)([O-])OP(=O)([O-])[O-])[C@@H](O)[C@H]1O
- CoA (MNXM727276; chebi:57287), C21H32N7O16P3S, charge -4, SMILES CC(C)(COP(=O)([O-])OP(=O)([O-])OC[C@H]1O[C@@H](N2C=NC3=C2N=CN=C3N)[C@H](O)[C@@H]1OP(=O)([O-])[O-])[C@@H](O)C(=O)NCCC(=O)NCCS
- a dicarboxylate (MNXM735802; chebi:28965), C2O4*, charge -2, SMILES O=C([O-])[*]C(=O)[O-]
EC numbers: 6.2.1.23 (dicarboxylate--CoA ligase)

The same reaction in each source database:
- MetaCyc DICARBOXYLATE--COA-LIGASE-RXN: ATP + an alpha,omega-dicarboxylate + coenzyme A => an omega-carboxyacyl-CoA + AMP + diphosphate
- Rhea 14289: a dicarboxylate + ATP + CoA = omega-dicarboxyl-CoA + AMP + diphosphate
- ModelSEED rxn19476 (dicarboxylate-CoA ligase; DICARBOXYLATE--COA-LIGASE-RXN.c; carboxylyl-CoA synthetase; dicarboxylyl-CoA synthetase; omega-dicarboxylate:CoA ligase (AMP-forming)): ATP + CoA + Alpha-omega-dicarboxylates = PPi + AMP + H+ + Omega-carboxyacyl-CoAs
